MNXR167394: reaction in the MetaNetX namespace

Reaction: (9Z)-octadecenoyl-CoA (MNXM1364155) + 1-(9Z-octadecenoyl)-glycerol (MNXM1370565) = 1,2-di-(9Z-octadecenoyl)-glycerol (MNXM5401) + CoA (MNXM727276)
Mass and charge balanced.
Compounds:
- (9Z)-octadecenoyl-CoA (MNXM1364155; chebi:57387), C39H64N7O17P3S, charge -4, SMILES CCCCCCCC/C=C\CCCCCCCC(=O)SCCNC(=O)CCNC(=O)[C@H](O)C(C)(C)COP(=O)([O-])OP(=O)([O-])OC[C@H]1O[C@@H](N2C=NC3=C2N=CN=C3N)[C@H](O)[C@@H]1OP(=O)([O-])[O-]
- 1-(9Z-octadecenoyl)-glycerol (MNXM1370565; chebi:75342), C21H40O4, charge 0, SMILES CCCCCCCC/C=C\CCCCCCCC(=O)OCC(O)CO
- 1,2-di-(9Z-octadecenoyl)-glycerol (MNXM5401; chebi:52323), C39H72O5, charge 0, SMILES CCCCCCCC/C=C\CCCCCCCC(=O)OCC(CO)OC(=O)CCCCCCC/C=C\CCCCCCCC
- CoA (MNXM727276; chebi:57287), C21H32N7O16P3S, charge -4, SMILES CC(C)(COP(=O)([O-])OP(=O)([O-])OC[C@H]1O[C@@H](N2C=NC3=C2N=CN=C3N)[C@H](O)[C@@H]1OP(=O)([O-])[O-])[C@@H](O)C(=O)NCCC(=O)NCCS

The same reaction in each source database:
- Rhea 37915: 1-(9Z-octadecenoyl)-glycerol + (9Z)-octadecenoyl-CoA = 1,2-di-(9Z-octadecenoyl)-glycerol + CoA
